Biosynthetic pathways of flavonoids
Enhancing active ingredient biosynthesis in Chinese herbal medicine: biotechnological strategies and molecular mechanisms. Ziyi Guo, et al. PeerJ. 2025;13(NA). PMC11823656, F3

Automatic matches of the figure's words to Homo sapiens gene names (unchecked): PAM, LRIT1, SHCBP1, LYST, ITGA5, ITGB1, FIQTL1, PTPRF, DECR1, PDHX, PRORSD1P
